Compound: Piscerythramine
KEGG compound C10518

## Properties
* Formula: C26H29NO6
* Exact mass: 451.1995
* Mol weight: 451.51

## Classification
* Lipids > PK  Polyketides > PK12 Flavonoids > PK1205 Isoflavonoids
* Phytochemical compounds > Flavonoids > Isoflavonoids > Isoflavones

## Cross-references
* CAS: 132923-36-5
* PubChem: 12701
* ChEBI: 8251
* LIPIDMAPS: LMPK12050157
* KNApSAcK: C00002561
* J-GLOBAL: J2.773.269K
